5-carboxymethyl-2-hydroxymuconate isomerase (hpcD, PA4125)

Organism: Pseudomonas aeruginosa PAO1
Location: Unknown
General function: carbon utilization, cellular catabolic process, aromatic compound catabolic process
Specific function: 5-carboxymethyl-2-hydroxymuconate delta-isomerase activity

Reactions:
5-carboxymethyl-2-hydroxymuconate => 5-carboxy-2-oxohept-3-enedioate

Gene Ontology:
Function: 5-carboxymethyl-2-hydroxymuconate delta-isomerase activity
Process: carbon utilization; cellular catabolic process; aromatic compound catabolic process